Dam1p promotes centromere clustering with Slk19p
Organism: Saccharomyces cerevisiae S288C
Type: Gene Ontology causal activity model
Gene products: CSE4, DAM1, SLK19

Activities:
1. microtubule binding, enabled by DAM1 [PMID 15664196, PMID 16777964]
   occurs in: DASH complex [PMID 15640796, PMID 15664196]
   part of: protein localization to chromosome, centromeric region (part of centromere clustering; input CSE4) [PMID 30903360]
2. activity of SLK19 [GO_REF:0000015]
   occurs in: kinetochore [PMID 10427094, PMID 15282802]
   part of: protein localization to chromosome, centromeric region (part of centromere clustering; input DAM1) [PMID 30903360]